S100A5 (Homo sapiens): relations recorded in Comparative Toxicogenomics Database
This database curates links between chemicals and genes. Its gene-to-gene pairs are inferred by rule, often only because both genes are linked to the same chemical, so the cited papers may not show a direct effect.

S100A5 has its expression controlled by PPARA [PMID 19710929].
S100A5 is affected by 17beta-estradiol [PMID 31646340]; 2-palmitoylglycerol [PMID 37199045]; 5-aza-2'-deoxycytidine [PMID 17785578]; Arsenic [PMID 36861143]; CGP 52608 [PMID 28238834]; Zinc deficiency [PMID 18356318]; all-trans-retinoic acid [PMID 33167477]; arsenite(3-) [PMID 31646340]; benzo[a]pyrene [PMID 27901495]; bisphenol A [PMID 31601247]; cadmium atom [PMID 31646340]; clothianidin [PMID 31626844]; copper(II) sulfate [PMID 19549813]; fulvestrant [PMID 31601247, 31646340]; pirinixic acid [PMID 19710929]; sodium dodecyl sulfate [PMID 25240866]; valproic acid [PMID 29154799].
S100A5 is in a complex with RORA.